Organism: Homo sapiens
Source: CORUM
Cell line: HEK-293 cells
Purification: anti tag coimmunoprecipitation; cosedimentation through density gradient
Reference: PMID 1234567

Subunits (14):
- ACTB (actin beta): Actin, cytoplasmic 1
- ACTL6A (actin like 6A): Actin-like protein 6A
- ARID1A (AT-rich interaction domain 1A): AT-rich interactive domain-containing protein 1A
- ARID1B (AT-rich interaction domain 1B): AT-rich interactive domain-containing protein 1B
- BCL7A (BAF chromatin remodeling complex subunit BCL7A): B-cell CLL/lymphoma 7 protein family member A
- BCL7C (BAF chromatin remodeling complex subunit BCL7C): B-cell CLL/lymphoma 7 protein family member C
- DPF2 (double PHD fingers 2): Zinc finger protein ubi-d4
- SMARCA4 (SWI/SNF related BAF chromatin remodeling complex subunit ATPase 4): Transcription activator BRG1
- SMARCB1 (SWI/SNF related BAF chromatin remodeling complex subunit B1): SWI/SNF-related matrix-associated actin-dependent regulator of chromatin subfamily B member 1
- SMARCC1 (SWI/SNF related BAF chromatin remodeling complex subunit C1): SWI/SNF complex subunit SMARCC1
- SMARCC2 (SWI/SNF related BAF chromatin remodeling complex subunit C2): SWI/SNF complex subunit SMARCC2
- SMARCD1 (SWI/SNF related BAF chromatin remodeling complex subunit D1): SWI/SNF-related matrix-associated actin-dependent regulator of chromatin subfamily D member 1
- SMARCD2 (SWI/SNF related BAF chromatin remodeling complex subunit D2): SWI/SNF-related matrix-associated actin-dependent regulator of chromatin subfamily D member 2
- SMARCE1 (SWI/SNF related BAF chromatin remodeling complex subunit E1): SWI/SNF-related matrix-associated actin-dependent regulator of chromatin subfamily E member 1

Complex: cBAF complex
The megadalton-sized mammalian SWI/SNF (mSWI/SNF, or BAF) family of adenosine triphosphate (ATP)–dependent chromatin remodeling complexes contains multiple histone recognition domains (readers) and generally sequence-non-specific DNA binding domains and thus has the potential for combinatorial readout of diverse epigenetic modifications and nucleosomal features. The cBAF complex has a mass of 1.04 MDa. All BAF complexes contain an ATPase subunit, either SMARCA4 (BRG1) or SMARCA2 (BRM), that catalyzes the hydrolysis of ATP. In this entry, we used SMARCA4.
Synonyms: canonical BAF complex
Functions: chromatin remodeling; regulation of DNA-templated transcription; SWI/SNF superfamily-type complex
